Pathway figure: Illustration of the main signaling pathways activated upon Ang2 binding to endothelial cells
Paper: Role of Angiopoietin-2 in Vascular Physiology and Pathophysiology. Racheal G. Akwii, et al. Cells. 2019 May;8(5):471. PMC6562915, Figure 2
Text mining of the figure suggests these Homo sapiens genes: TIE1, FYN, FES, RAC1, FOXO1

Caption: Illustration of the main signaling pathways activated upon Ang2 binding to endothelial cells. Ang2 can interact with Tie2 either as an antagonist or as an agonist, when present at high concentrations. Activation of the Tie2 downstream pathway, which occurs in the absence of VE-PTP, eventually leads to Foxo1 inhibition and upregulation of endothelial functions. Upon Ang2 binding, Tie2 heterodimerizes with Tie1 and they can both form complexes with integrins. Ang2 can bind to integrins also independently of Tie2, inducing endothelial cell migration and sprout formation.
